Cysteine and methionine metabolism
Source: KEGG, through Pathway Commons. Organism: Saccharomyces cerevisiae.
Linked maps: Alanine, aspartate and glutamate metabolism; Aminoacyl-tRNA biosynthesis; Glutathione metabolism; Glycine, serine and threonine metabolism; Pantothenate and CoA biosynthesis; Sulfur metabolism; Taurine and hypotaurine metabolism
Genes (1): MRI1
Small molecules (48): 1,2-dihydroxy-5-(methylthio)pent-1-en-3-one; 2-aminoacrylic acid; 2-oxobutanoic acid; 2-oxoglutaric acid; 3-disulfanyl-L-alanine; 3-mercaptopyruvic acid; 3-sulfopyruvic acid; 4-methylthio-2-oxobutanoic acid; 4-phospho-L-aspartic acid; 5'-S-methyl-5'-thioadenosine; 5-(methylsulfanyl)-2,3-dioxopentyl phosphate; 5-methyltetrahydropteroyltri-L-glutamic acid; ADP; ATP; C00441; L-aspartic acid; L-cystathionine; L-cysteine; L-cystine; L-glutamic acid; L-homocysteine; L-homoserine; L-methionine; L-serine; O-acetyl-L-homoserine; O-acetyl-L-serine; O-succinyl-L-homoserine; S-adenosyl-L-homocysteine; S-adenosyl-L-methionine; S-adenosylmethioninamine; S-methyl-5-thio-D-ribulose 1-phosphate; S-methyl-5-thio-alpha-D-ribose 1-phosphate; Thioredoxin; Thiosulfate; acetic acid; alpha-amino acid; ammonia; carbon dioxide; cysteic acid; glutamic acid; hydrogen sulfide; putrescine; pyruvic acid; spermidine; succinic acid; sulfurous acid; tetrahydropteroyltri-L-glutamic acid; thioredoxin disulfide
Pathway Commons derived these pairs by rule from the database's reactions. Any PMIDs belong to those reactions, and may not test the pair.

Network:
Each of S-methyl-5-thio-alpha-D-ribose 1-phosphate, S-methyl-5-thio-D-ribulose 1-phosphate is consumed under control of MRI1.
C00441 is used to produce L-homoserine.
acetic acid is used to produce L-cysteine, O-acetyl-L-homoserine, O-acetyl-L-serine, Thioredoxin, Thiosulfate, hydrogen sulfide.
S-adenosyl-L-methionine is used to produce S-adenosylmethioninamine [PMID 10029540, 11583147]; L-methionine; S-adenosyl-L-homocysteine [PMID 1508200, 2686980, 3057511, 3346227, 7989373, 8674114 and 124 more].
S-adenosylmethioninamine is used to produce S-adenosyl-L-methionine; spermidine [PMID 2069720]; 5'-S-methyl-5'-thioadenosine [PMID 2069720, 7546290].
L-homoserine is used to produce C00441.
succinic acid is used to produce O-succinyl-L-homoserine, hydrogen sulfide.
4-phospho-L-aspartic acid is used to produce ATP, L-aspartic acid.
Each of Thioredoxin, Thiosulfate is used to produce L-cysteine, L-homocysteine, acetic acid, sulfurous acid, thioredoxin disulfide.
L-glutamic acid is used to produce 2-oxoglutaric acid, L-methionine, cysteic acid.
ammonia is used to produce L-cystathionine, O-succinyl-L-homoserine.
hydrogen sulfide is used to produce L-cysteine, L-homocysteine, acetic acid, succinic acid.
O-succinyl-L-homoserine is used to produce 2-oxobutanoic acid, L-homocysteine, ammonia, succinic acid.
Each of 3-mercaptopyruvic acid, glutamic acid is used to produce 2-oxoglutaric acid, L-cysteine.
L-cystine is used to produce 3-disulfanyl-L-alanine, ammonia, pyruvic acid.
O-acetyl-L-homoserine is used to produce L-cystathionine, L-homocysteine, acetic acid, sulfurous acid, thioredoxin disulfide.
Each of spermidine, 5'-S-methyl-5'-thioadenosine is used to produce S-adenosylmethioninamine, putrescine.
L-methionine is used to produce 4-methylthio-2-oxobutanoic acid, 5-methyltetrahydropteroyltri-L-glutamic acid, L-glutamic acid, L-homocysteine, S-adenosyl-L-methionine.
S-adenosyl-L-homocysteine is used to produce L-homocysteine, S-adenosyl-L-methionine.
3-sulfopyruvic acid is used to produce 2-oxoglutaric acid, cysteic acid.
L-aspartic acid is used to produce 4-phospho-L-aspartic acid.
L-serine is used to produce 2-aminoacrylic acid, L-cystathionine.
putrescine is used to produce 5'-S-methyl-5'-thioadenosine, spermidine [PMID 2069720].
tetrahydropteroyltri-L-glutamic acid is used to produce 5-methyltetrahydropteroyltri-L-glutamic acid, L-homocysteine.
L-cystathionine is used to produce 2-oxobutanoic acid, ammonia [PMID 10212249, 19261609]; L-cysteine, L-homocysteine, L-serine, O-acetyl-L-homoserine, pyruvic acid.
L-cysteine is used to produce 3-mercaptopyruvic acid, L-cystathionine, O-acetyl-L-serine, Thioredoxin, Thiosulfate, acetic acid, glutamic acid, hydrogen sulfide.
L-homocysteine is used to produce L-cystathionine, L-methionine, O-acetyl-L-homoserine, O-succinyl-L-homoserine, S-adenosyl-L-homocysteine, Thioredoxin, Thiosulfate, hydrogen sulfide, tetrahydropteroyltri-L-glutamic acid.
5-methyltetrahydropteroyltri-L-glutamic acid is used to produce L-methionine, tetrahydropteroyltri-L-glutamic acid.
O-acetyl-L-serine is used to produce L-cysteine, acetic acid, sulfurous acid, thioredoxin disulfide.
Each of thioredoxin disulfide, sulfurous acid is used to produce O-acetyl-L-homoserine, O-acetyl-L-serine, Thioredoxin, Thiosulfate.
cysteic acid is used to produce 3-sulfopyruvic acid, L-glutamic acid.
S-methyl-5-thio-alpha-D-ribose 1-phosphate is used to produce S-methyl-5-thio-D-ribulose 1-phosphate.
S-methyl-5-thio-D-ribulose 1-phosphate is used to produce S-methyl-5-thio-alpha-D-ribose 1-phosphate.
2-oxobutanoic acid is used to produce O-succinyl-L-homoserine.
2-oxoglutaric acid is used to produce 3-mercaptopyruvic acid, 3-sulfopyruvic acid, 4-methylthio-2-oxobutanoic acid, L-glutamic acid, glutamic acid.
pyruvic acid is used to produce L-cystathionine.
4-methylthio-2-oxobutanoic acid is used to produce 2-oxoglutaric acid, L-methionine.
alpha-amino acid is used to produce 2-oxobutanoic acid, L-cysteine, ammonia.
5-(methylsulfanyl)-2,3-dioxopentyl phosphate is used to produce 1,2-dihydroxy-5-(methylthio)pent-1-en-3-one.
MRI1 controls production of S-methyl-5-thio-D-ribulose 1-phosphate, S-methyl-5-thio-alpha-D-ribose 1-phosphate.
acetic acid reacts with L-cystathionine, L-cysteine, L-homocysteine, sulfurous acid, thioredoxin disulfide.
Each of S-adenosyl-L-methionine, L-serine reacts with L-homocysteine.
S-adenosylmethioninamine reacts with carbon dioxide; putrescine [PMID 2069720].
succinic acid reacts with 2-oxobutanoic acid, L-homocysteine, ammonia.
4-phospho-L-aspartic acid reacts with ADP.
Thioredoxin reacts with O-acetyl-L-homoserine, O-acetyl-L-serine, Thiosulfate.
L-glutamic acid reacts with 3-sulfopyruvic acid, 4-methylthio-2-oxobutanoic acid.
ammonia reacts with 2-oxobutanoic acid, L-homocysteine, pyruvic acid.
hydrogen sulfide reacts with O-acetyl-L-homoserine, O-acetyl-L-serine, O-succinyl-L-homoserine.
3-mercaptopyruvic acid reacts with glutamic acid.
O-acetyl-L-homoserine reacts with L-cysteine, Thiosulfate.
spermidine reacts with 5'-S-methyl-5'-thioadenosine.
L-methionine reacts with 2-oxoglutaric acid, S-adenosyl-L-homocysteine, tetrahydropteroyltri-L-glutamic acid.
L-cystathionine reacts with alpha-amino acid.
L-cysteine reacts with 2-oxoglutaric acid, sulfurous acid, thioredoxin disulfide.
L-homocysteine reacts with 5-methyltetrahydropteroyltri-L-glutamic acid, pyruvic acid, sulfurous acid, thioredoxin disulfide.
O-acetyl-L-serine reacts with Thiosulfate.
thioredoxin disulfide reacts with sulfurous acid.
cysteic acid reacts with 2-oxoglutaric acid.